Purine and Pyrimidine Biosynthesis in Escherichia coli APEC O1
Subsystem of iAPECO1_1312, a genome-scale metabolic model of Escherichia coli APEC O1. It holds 26 reactions and 22 genes.

1. Phosphoribosylaminoimidazole carboxylase (mutase rxn) (AIRC3), EC 5.4.99.18
   5-amino-1-(5-phospho-D-ribosyl)imidazole-4-carboxylate <=> 5-phosphoribosyl-5-carboxyaminoimidazole  (cytosol)
   Genes: APECO1_RS02655

2. Aspartate carbamoyltransferase (ASPCT), EC 2.1.3.2
   L-Aspartate + Carbamoyl phosphate => N-Carbamoyl-L-aspartate + H+ + Phosphate  (cytosol)
   Genes: (APECO1_RS24650 and APECO1_RS24655) or APECO1_RS24655

3. Dihydroorotase (DHORTS), EC 3.5.2.3
   (S)-Dihydroorotate + H2O <=> N-Carbamoyl-L-aspartate + H+  (cytosol)
   Genes: APECO1_RS05360

4. CTP synthase (glutamine) (CTPS2), EC 6.3.4.2
   ATP + L-Glutamine + H2O + UTP => ADP + CTP + L-Glutamate + 2 H+ + Phosphate  (cytosol)
   Genes: APECO1_RS15775

5. Dihydoorotic acid dehydrogenase (quinone8) (DHORD2)
   (S)-Dihydroorotate + Ubiquinone-8 => Orotate + Ubiquinol-8  (cytosol)
   Genes: APECO1_RS04805

6. Orotate phosphoribosyltransferase (ORPT), EC 2.4.2.10
   Orotidine 5'-phosphate + Diphosphate <=> Orotate + 5-Phospho-alpha-D-ribose 1-diphosphate  (cytosol)
   Genes: APECO1_RS20805

7. Glutamine phosphoribosyldiphosphate amidotransferase (GLUPRT), EC 2.4.2.14
   L-Glutamine + H2O + 5-Phospho-alpha-D-ribose 1-diphosphate => L-Glutamate + Diphosphate + 5-Phospho-beta-D-ribosylamine  (cytosol)
   Genes: APECO1_RS12845

8. Phosphoribosylglycinamide synthase (PRAGSr), EC 6.3.4.13
   ATP + Glycine + 5-Phospho-beta-D-ribosylamine <=> ADP + N1-(5-Phospho-D-ribosyl)glycinamide + H+ + Phosphate  (cytosol)
   Genes: APECO1_RS22835

9. GAR transformylase-T (GART), EC 2.1.2.-
   ATP + Formate + N1-(5-Phospho-D-ribosyl)glycinamide => ADP + N2-Formyl-N1-(5-phospho-D-ribosyl)glycinamide + H+ + Phosphate  (cytosol)
   Genes: APECO1_RS09905

10. Phosphoribosylglycinamide formyltransferase (GARFT), EC 2.1.2.2
   10-Formyltetrahydrofolate + N1-(5-Phospho-D-ribosyl)glycinamide <=> N2-Formyl-N1-(5-phospho-D-ribosyl)glycinamide + H+ + 5,6,7,8-Tetrahydrofolate  (cytosol)
   Genes: APECO1_RS13920

11. Phosphoribosylformylglycinamidine synthase (PRFGS), EC 6.3.5.3
   ATP + N2-Formyl-N1-(5-phospho-D-ribosyl)glycinamide + L-Glutamine + H2O => ADP + 2-(Formamido)-N1-(5-phospho-D-ribosyl)acetamidine + L-Glutamate + H+ + Phosphate  (cytosol)
   Genes: APECO1_RS14455

12. Phosphoribosylaminoimidazole synthase (PRAIS), EC 6.3.3.1
   ATP + 2-(Formamido)-N1-(5-phospho-D-ribosyl)acetamidine => ADP + 5-amino-1-(5-phospho-D-ribosyl)imidazole + 2 H+ + Phosphate  (cytosol)
   Genes: APECO1_RS13915

13. Phosphoribosylaminoimidazole carboxylase (AIRC2), EC 6.3.4.18
   5-amino-1-(5-phospho-D-ribosyl)imidazole + ATP + Bicarbonate => 5-phosphoribosyl-5-carboxyaminoimidazole + ADP + H+ + Phosphate  (cytosol)
   Genes: APECO1_RS02650

14. Phosphoribosylaminoimidazolecarboxamide formyltransferase (AICART), EC 2.1.2.3
   10-Formyltetrahydrofolate + 5-Amino-1-(5-Phospho-D-ribosyl)imidazole-4-carboxamide <=> 5-Formamido-1-(5-phospho-D-ribosyl)imidazole-4-carboxamide + 5,6,7,8-Tetrahydrofolate  (cytosol)
   Genes: APECO1_RS22840

15. IMP cyclohydrolase (IMPC), EC 2.1.2.3, 3.5.4.10
   H2O + IMP <=> 5-Formamido-1-(5-phospho-D-ribosyl)imidazole-4-carboxamide  (cytosol)
   Genes: APECO1_RS22840

16. Dihydroorotic acid (menaquinone-8) (DHORD5)
   (S)-Dihydroorotate + Menaquinone 8 => Menaquinol 8 + Orotate  (cytosol)
   Genes: APECO1_RS04805

17. Orotidine-5'-phosphate decarboxylase (OMPDC), EC 4.1.1.23
   H+ + Orotidine 5'-phosphate => CO2 + UMP  (cytosol)
   Genes: APECO1_RS07105

18. Phosphoribosylaminoimidazolesuccinocarboxamide synthase (PRASCSi_copy2), EC 6.3.2.6
   5-amino-1-(5-phospho-D-ribosyl)imidazole-4-carboxylate + L-Aspartate + ATP <=> (S)-2-[5-Amino-1-(5-phospho-D-ribosyl)imidazole-4-carboxamido]succinate + ADP + H+ + Phosphate  (cytosol)
   Genes: APECO1_RS13855

19. Adenylosuccinate lyase (ADSL2r), EC 4.3.2.2
   (S)-2-[5-Amino-1-(5-phospho-D-ribosyl)imidazole-4-carboxamido]succinate <=> 5-Amino-1-(5-Phospho-D-ribosyl)imidazole-4-carboxamide + Fumarate  (cytosol)
   Genes: APECO1_RS05710

20. Adenylsuccinate lyase (ADSL1r), EC 4.3.2.2
   N6-(1,2-Dicarboxyethyl)-AMP <=> AMP + Fumarate  (cytosol)
   Genes: APECO1_RS05710

21. Fumarate dependent DHORD (DHORDfum), EC 1.3.98.1
   (S)-Dihydroorotate + Fumarate => Orotate + Succinate  (cytosol)

22. Phosphoribosylaminoimidazolesuccinocarboxamide synthase (PRASCSi_copy1), EC 6.3.2.6
   5-amino-1-(5-phospho-D-ribosyl)imidazole-4-carboxylate + L-Aspartate + ATP => (S)-2-[5-Amino-1-(5-phospho-D-ribosyl)imidazole-4-carboxamido]succinate + ADP + H+ + Phosphate  (cytosol)
   Genes: APECO1_RS13855

23. Adenylosuccinate synthase (ADSS), EC 6.3.4.4
   L-Aspartate + GTP + IMP => N6-(1,2-Dicarboxyethyl)-AMP + GDP + 2 H+ + Phosphate  (cytosol)
   Genes: APECO1_RS24290

24. GMP reductase (GMPR), EC 1.7.1.7
   GMP + 2 H+ + NADPH => IMP + NADP+ + Ammonium  (cytosol)
   Genes: APECO1_RS00555

25. IMP dehydrogenase (IMPD), EC 1.1.1.205
   H2O + IMP + NAD+ => H+ + NADH + Xanthosine 5'-phosphate  (cytosol)
   Genes: APECO1_RS14225

26. GMP synthase (GMPS2), EC 6.3.5.2
   ATP + L-Glutamine + H2O + Xanthosine 5'-phosphate => AMP + L-Glutamate + GMP + 2 H+ + Diphosphate  (cytosol)
   Genes: APECO1_RS14220